Drug: Fibronectin (human plasma) (JAN)
KEGG drug D00071

Efficacy
Cell adhesion molecule

Comment
Same as: C00516

Cross-references
PubChem: 7847139
ChEBI: 5058
